lrpB regulon
Bacillus subtilis 168, CoryneRegNet 7

Regulator gene: BSU_05060, transcriptional regulator (Lrp/AsnC family)

Targets (1):
- glyA (BSU_36900), serine hydroxymethyltransferase: experimental (DBTBS), PMID 11902725
